Pathway: trehalose biosynthesis
Organism: Cronobacter sakazakii (strain ATCC BAA-894) (Enterobacter sakazakii)

Class: Glycan biosynthesis

Member: Trehalose-6-phosphate synthase, gene otsA (ESA_01335), UniProt A7MEE9, EC 2.4.1.15
  D-glucose 6-phosphate + UDP-alpha-D-glucose = alpha,alpha-trehalose 6-phosphate + UDP + H(+) [RHEA:18889]
  Evidence for the pathway: by similarity
